Ortholog: beta-citrylglutamate/N-acetylaspartylglutamate synthase
KEGG ortholog K18310
Symbol: RIMKLB, NAAGS-I
EC: 6.3.1.17, 6.3.2.41

Reactions catalysed
* ATP + Citrate + L-Glutamate <=> ADP + Orthophosphate + beta-Citryl-L-glutamate (R10677)
* ATP + N-Acetyl-L-aspartate + L-Glutamate <=> ADP + Orthophosphate + N-Acetylaspartylglutamate (R10678)

Pathways
* Alanine, aspartate and glutamate metabolism (map00250)
* Metabolic pathways (map01100)

Functional classification
* Enzymes > 6. Ligases > 6.3  Forming carbon-nitrogen bonds > 6.3.1  Acid-D-ammonia (or amine) ligases (amide synthases) > 6.3.1.17  beta-citrylglutamate synthase
* Enzymes > 6. Ligases > 6.3  Forming carbon-nitrogen bonds > 6.3.2  Acid-D-amino-acid ligases (peptide synthases) > 6.3.2.41  N-acetylaspartylglutamate synthase

Genes in model organisms
* Homo sapiens (human): RIMKLB
* Mus musculus (house mouse): Rimklb
* Rattus norvegicus (rat): Rimklbl1, Rimklb
* Danio rerio (zebrafish): rimkla

References
* Collard F et al. Molecular identification of N-acetylaspartylglutamate synthase and beta-citrylglutamate synthase. J Biol Chem 285:29826-33 (2010) doi:10.1074/jbc.M110.152629
